moxonidine
organism not stated, Comparative Toxicogenomics Database, MeSH C043482

Interactions in context:
- moxonidine binds to and results in increased activity of NISCH protein (PMID 22613216)
